Reaction catalysed:
- a CDP-1,2-diacyl-sn-glycerol + myo-inositol = a 1,2-diacyl-sn-glycero-3-phospho-(1D-myo-inositol) + CMP + H(+)
Rhea reactions: a CDP-1,2-diacyl-sn-glycerol + myo-inositol = a 1,2-diacyl-sn-glycero-3-phospho-(1D-myo-inositol) + CMP + H(+) (RHEA:11580)
Cofactors recorded on its proteins: Mn(2+) (9), Mg(2+) (9)

Swiss-Prot proteins (9 in 8 organisms):
- Arabidopsis thaliana (Mouse-ear cress): PIS1 (Q8LBA6), PIS2 (Q8GUK6)
- Candida albicans (strain SC5314 / ATCC MYA-2876) (Yeast): PIS1 (Q59RA2)
- Drosophila melanogaster (Fruit fly): Pis (Q8SX37)
- Homo sapiens (Human): CDIPT (O14735)
- Mus musculus (Mouse): Cdipt (Q8VDP6)
- Rattus norvegicus (Rat): Cdipt (P70500)
- Saccharomyces cerevisiae (strain ATCC 204508 / S288c) (Baker's yeast): PIS1 (P06197)
- Schizosaccharomyces pombe (strain 972 / ATCC 24843) (Fission yeast): pis1 (Q10153)

This is EC 2.7.8.11, CDP-diacylglycerol--inositol 3-phosphatidyltransferase.
Other names: CDP-diacylglycerol--inositol phosphatidyltransferase; phosphatidylinositol synthase
Class: Transferases (EC 2.-.-.-) > Transferring phosphorus-containing groups (EC 2.7.-.-) > Transferases for other substituted phosphate groups (EC 2.7.8.-)
